Reaction: ATP + nucleoside 5'-phosphate = AMP + 5'-Phosphonucleoside 3'-diphosphate
Not balanced or not checked.

The same reaction in each source database:
- ModelSEED: ATP + Nucleoside-Monophosphates = AMP + H+ + 5'-Phosphonucleoside 3'-diphosphate

Names: nucleotide diphosphokinase; ATP nucleotide 3'-pyrophosphokinase; ATP:nucleoside-5'-phosphate diphosphotransferase; ATP:nucleotide pyrophosphotransferase; NUCLEOTIDE-PYROPHOSPHOKINASE-RXN.c; nucleotide 3'-pyrophosphokinase; nucleotide pyrophosphokinase
EC numbers: 2.7.6.4 (nucleotide diphosphokinase)
Source identifiers: ModelSEED rxn20468
MetaNetX MNXR175614
